Caption: Postulated biosynthetic pathway for ms2i6A in E. coli and ms2io6A in S. typhimurium. The gene designations correspond to identified genetic loci or postulated (not yet identified) functions. Known cofactors and substrates are indicated. DMAPP, dimethylallyl diphosphate; SAM, S-adenosyl-l-methionine; R, the ribose moiety. The dashed arrow indicates that the reaction in question is used to a lesser extent. The hydroxylation reaction (mediated by MiaE, giving io6A and ms2io6A) does not occur in E. coli.
Paper: Identification of the miaB Gene, Involved in Methylthiolation of Isopentenylated A37 Derivatives in the tRNA of  Salmonella typhimurium and Escherichia coli. Birgitta Esberg, et al. J Bacteriol. 1999 Dec;181(23):7256-7265. PMC103688, F1
Pathway figure: Postulated biosynthetic pathway for ms2i6A in E
